Organism: Citrobacter koseri (strain ATCC BAA-895 / CDC 4225-83 / SGSC4696)

Sub-pathway: D-glycerate from galactarate
Step 2 of 3: 5-keto-4-deoxy-D-glucarate aldolase, gene garL (CKO_04523), UniProt A8AQ14, EC 4.1.2.20
  5-dehydro-4-deoxy-D-glucarate = 2-hydroxy-3-oxopropanoate + pyruvate [RHEA:27726]
  2-dehydro-3-deoxy-D-glucarate = 2-hydroxy-3-oxopropanoate + pyruvate [RHEA:10268]
  Cofactors: Mg(2+)
  Evidence for the pathway: by sequence model

Pathway: galactarate degradation (carbohydrate acid metabolism) in Citrobacter koseri (strain ATCC BAA-895 / CDC 4225-83 / SGSC4696).
